Itch (MGI:MGI:1202301)
GO-CAM causal activity model. Organism: Mus musculus.

Annotated activities:
- Itch acts causally upstream of or within positive regulation of T cell anergy [mutant phenotype: PMID 14973438]
- Itch acts causally upstream of or within positive regulation of protein catabolic process [direct assay, mutant phenotype: PMID 14973438]
- Itch acts causally upstream of or within protein polyubiquitination [direct assay: PMID 14973438]
- Itch acts causally upstream of or within ubiquitin-dependent protein catabolic process [sequence alignment: PMID 9462742]
- Itch acts causally upstream of or within negative regulation of alpha-beta T cell proliferation [mutant phenotype: PMID 14973438]
- Itch has protein binding; input Wbp1l [physical interaction: PMID 31845480]
- Itch has protein binding; input Ocln [physical interaction: PMID 11782481]
- Itch has protein binding; input Ndfip1 [physical interaction: PMID 17137798]
- Itch has ubiquitin protein ligase activity [sequence orthology: PMID 15678106]
Other statements:
- Itch (located in cell cortex (part of T cell)) [direct assay: PMID 17137798]
- Itch (located in cytoplasm (part of T-helper 1 cell)) [direct assay: PMID 14973438]
- Itch (located in cytoplasmic vesicle (part of T cell)) [direct assay: PMID 17137798]
- Itch (located in membrane (part of T-helper 1 cell)) [direct assay: PMID 14973438]
- Itch (located in nucleus) [direct assay: PMID 11555636]
- Itch (part of ubiquitin ligase complex) [sequence alignment: PMID 9462742]